GDI1: pathway-derived functional interactions
Reactome functional interaction network. Organism: Homo sapiens.

GDI1 is acted on by [activation] MAPK11, MAPK14.
GDI1 is acted on by [catalysis] ALS2, ALS2CL, ANKRD27, CCZ1B, DENND1A, DENND1B, DENND1C, DENND2A, DENND3, DENND4A, DENND4B, DENND4C, DENND5A, DENND5B, DENND6A, DENND6B, GAPVD1, HPS1, HPS4, MADD, MON1A, RAB3GAP1, RAB3GAP2, RAB3IL1, RAB3IP, RABGEF1, RGP1, RIC1, RIN1, RIN2, RIN3, SBF1, SBF2, TRAPPC1, TRAPPC10, TRAPPC11, TRAPPC12, TRAPPC13, TRAPPC2L, TRAPPC3, TRAPPC4, TRAPPC5, TRAPPC6A, TRAPPC6B, TRAPPC8, TRAPPC9, YWHAE.
GDI1 is functionally linked, without direction, to [same complex, shared input] RAB5A.
GDI1 is functionally linked, without direction, to [same complex] RAB10, RAB12, RAB13, RAB14, RAB18, RAB1A, RAB21, RAB27A, RAB31, RAB32, RAB35, RAB38, RAB39A, RAB3A, RAB6A, RAB7A, RAB8A, RAB9A.
GDI1 is functionally linked, without direction, to [same reaction] TRAPPC2B.